SEED subsystem: Isoleucine degradation

The Isoleucine degradation pathway is widely spread, and is found in many microorganisms, higher plants, and animals, including mammals.

The catabolism of L-isoleucine begins with its transamination to 2-keto-3-methyl-valerate , followed by oxidative decarboxylation to S-2-methyl-butyryl-CoA . S-2-methyl-butyryl-CoA then undergoes a four-step oxidation process, involving dehydrogenation to tiglyl-CoA , hydration to 2-methyl-3-hydroxybutyryl-CoA , dehydrogenation to 2-methylacetoacetyl-CoA , and finally a thioester hydrolysis forming acetyl-CoA and propionyl-CoA.

======VARIANT CODES:=============================

1.0 - All genes of Isoleucine degradation pathway are present;

1.x - Isoleucine degradation pathway with missing genes(often they are the components of Branched-chain alpha-keto acid dehydrogenase complex and there is a annotation problem - conflict with other dehydrogenase complexes)

2.0 - 2-Methylbutyryl-CoA precursor goes straight to Branched-chain fatty acids biosynthesis ( as in Listeria)

-1 - No Isoleucine degradation pathway

Literature:
Role of bkdR, a transcriptional activator of the sigL-dependent isoleucine and valine degradation pathway in Bacillus subtilis. Debarbouille M Journal of bacteriology 1999 Apr, PMID 10094682